E. coli Central Carbon Metabolism (KiMoSys model) (part 2 of 2)

Publication: PMID XXX

- Function_for_vBM_PEP(PEP, alphaACE, alphaGLC, default, kBM_ACE_PEP, kBM_GLC_PEP) = (alphaGLC * kBM_GLC_PEP + alphaACE * kBM_ACE_PEP) * PEP / default
- Function_for_vBM_FUM(FUM, alphaACE, alphaGLC, default, kBM_ACE_FUM, kBM_GLC_FUM) = (alphaGLC * kBM_GLC_FUM + alphaACE * kBM_ACE_FUM) * FUM / default
- Function_for_vBM_OAA(OAA, alphaACE, alphaGLC, default, kBM_ACE_OAA, kBM_GLC_OAA) = (alphaGLC * kBM_GLC_OAA + alphaACE * kBM_ACE_OAA) * OAA / default
- Function_for_vBM_PYR(PYR, alphaACE, alphaGLC, default, kBM_ACE_PYR, kBM_GLC_PYR) = (alphaGLC * kBM_GLC_PYR + alphaACE * kBM_ACE_PYR) * PYR / default
- Function_for_vBM_R5P(R5P, alphaACE, alphaGLC, default, kBM_ACE_R5P, kBM_GLC_R5P) = (alphaGLC * kBM_GLC_R5P + alphaACE * kBM_ACE_R5P) * R5P / default
- Function_for_vBM_SUC(SUC, alphaACE, alphaGLC, default, kBM_ACE_SUC, kBM_GLC_SUC) = (alphaGLC * kBM_GLC_SUC + alphaACE * kBM_ACE_SUC) * SUC / default
- Function_for_vBM_aKG(aKG, alphaACE, alphaGLC, default, kBM_ACE_aKG, kBM_GLC_aKG) = (alphaGLC * kBM_GLC_aKG + alphaACE * kBM_ACE_aKG) * aKG / default
- Function_for_vD_6PG(default, mu, sixPG) = mu * sixPG / default
- Function_for_vD_6PGL(default, mu, sixPGL) = mu * sixPGL / default
- Function_for_vD_ACEex(ACEex, D, default) = D * ACEex / default
- Function_for_vD_AcCoA(AcCoA, default, mu) = mu * AcCoA / default
- Function_for_vD_AcP(AcP, default, mu) = mu * AcP / default
- Function_for_vD_AceK(AceK, default, kdegr, mu) = (mu + kdegr) * AceK / default
- Function_for_vD_Acs(Acs, default, kdegr, mu) = (mu + kdegr) * Acs / default
- Function_for_vE_Fbp(FBP, Fbp, KFbp_FBP, KFbp_PEP, LFbp, PEP, default, kFbp_cat, nFbp) = Fbp * kFbp_cat * FBP / KFbp_FBP * (1 + FBP / KFbp_FBP)^(nFbp - 1) / ((1 + FBP / KFbp_FBP)^nFbp + LFbp / (1 + PEP / KFbp_PEP)^nFbp) / default
- Function_for_vE_Fum(FUM, KFum_FUM_m, KFum_eq, MAL, default, vFum1_max, vFum2_max) = vFum1_max * vFum2_max * (FUM - MAL / KFum_eq) / (KFum_FUM_m * vFum2_max + vFum2_max * FUM + vFum1_max * MAL / KFum_eq) / default
- Function_for_vE_G6PDH(G6P, KG6PDH_G6P, KG6PDH_NADP, KG6PDH_NADPH_g6pinh, KG6PDH_NADPH_nadpinh, NADP, NADPH, default, vG6PDH_max) = vG6PDH_max * G6P * NADP / ((G6P + KG6PDH_G6P) * (1 + NADPH / KG6PDH_NADPH_g6pinh) * (KG6PDH_NADP * (1 + NADPH / KG6PDH_NADPH_nadpinh) + NADP)) / default
- Function_for_vE_GAPDH(GAP, GAPDH, KGAPDH_GAP, KGAPDH_NAD, KGAPDH_NADH, KGAPDH_PGP, KGAPDH_eq, NAD, NADH, PEP, default, kGAPDH_cat) = GAPDH * kGAPDH_cat * (GAP * NAD - PEP * NADH / KGAPDH_eq) / ((KGAPDH_GAP * (1 + PEP / KGAPDH_PGP) + GAP) * (KGAPDH_NAD * (1 + NADH / KGAPDH_NADH) + NAD)) / default
- Function_for_vE_Glk(ATP, G6P, GLC, Glk, KGlk_ATP_m, KGlk_G6P_i, KGlk_GLC_m, default, kGlk_cat) = Glk * kGlk_cat * GLC / KGlk_GLC_m * ATP / (KGlk_ATP_m * (1 + G6P / KGlk_G6P_i)) / (1 + GLC / KGlk_GLC_m + ATP / (KGlk_ATP_m * (1 + G6P / KGlk_G6P_i)) + GLC * ATP / (KGlk_GLC_m * KGlk_ATP_m * (1 + G6P / KGlk_G6P_i)) + G6P / KGlk_G6P_i) / default
- Function_for_vE_ICDH(ICDH, ICIT, KICDH_ICIT, KICDH_PEP, LICDH, PEP, default, kICDH_cat, nICDH) = ICDH * kICDH_cat * ICIT / KICDH_ICIT * (1 + ICIT / KICDH_ICIT)^(nICDH - 1) / ((1 + ICIT / KICDH_ICIT)^nICDH + LICDH * (1 + PEP / KICDH_PEP)^nICDH) / default
- Function_for_vBM_F6P(F6P, alphaACE, alphaGLC, default, kBM_ACE_F6P, kBM_GLC_F6P) = (alphaGLC * kBM_GLC_F6P + alphaACE * kBM_ACE_F6P) * F6P / default
- Function_for_vE_Icl(GAP, ICIT, Icl, KIcl_3PG, KIcl_ICIT, KIcl_PEP, KIcl_aKG, LIcl, PEP, aKG, default, kIcl_cat, nIcl) = Icl * kIcl_cat * ICIT / KIcl_ICIT * (1 + ICIT / KIcl_ICIT)^(nIcl - 1) / ((1 + ICIT / KIcl_ICIT)^nIcl + LIcl * (1 + PEP / KIcl_PEP + GAP / KIcl_3PG + aKG / KIcl_aKG)^nIcl) / default
- Function_for_vE_MDH(KMDH_MAL_I, KMDH_MAL_m, KMDH_NADH_I, KMDH_NADH_m, KMDH_NAD_I, KMDH_NAD_II, KMDH_NAD_m, KMDH_OAA_I, KMDH_OAA_II, KMDH_OAA_m, KMDH_eq, MAL, NAD, NADH, OAA, default, vMDH1_max, vMDH2_max) = vMDH1_max * vMDH2_max * (NAD * MAL - NADH * OAA / KMDH_eq) / (KMDH_NAD_I * KMDH_MAL_m * vMDH2_max + KMDH_MAL_m * vMDH2_max * NAD + KMDH_NAD_m * vMDH2_max * MAL + vMDH2_max * NAD * MAL + KMDH_OAA_m * vMDH1_max * NADH / KMDH_eq + KMDH_NADH_m * vMDH1_max * OAA / KMDH_eq + vMDH1_max * NADH * OAA / KMDH_eq + vMDH1_max * KMDH_OAA_m * NAD * NADH / (KMDH_eq * KMDH_NAD_I) + vMDH2_max * KMDH_NAD_m * MAL * OAA / KMDH_OAA_I + vMDH2_max * NAD * MAL * NADH / KMDH_NADH_I + vMDH1_max * MAL * NADH * OAA / (KMDH_eq * KMDH_MAL_I) + vMDH2_max * NAD * MAL * OAA / KMDH_OAA_II + vMDH1_max * NAD * NADH * OAA / (KMDH_NAD_II * KMDH_eq) + KMDH_NAD_I * vMDH2_max * NAD * MAL * NADH * OAA / (KMDH_NAD_II * KMDH_OAA_m * KMDH_NADH_I)) / default
- Function_for_vE_MS(AcCoA, GOX, KMS_AcCoA, KMS_GOX, KMS_GOX_AcCoA, MS, default, kMS_cat) = MS * kMS_cat * GOX * AcCoA / (KMS_GOX_AcCoA * KMS_AcCoA + KMS_AcCoA * GOX + KMS_GOX * AcCoA + GOX * AcCoA) / default
- Function_for_vE_Mez(AcCoA, KMez_AcCoA, KMez_MAL, KMez_cAMP, LMez, MAL, Mez, cAMP, default, kMez_cat, nMez) = Mez * kMez_cat * MAL / KMez_MAL * (1 + MAL / KMez_MAL)^(nMez - 1) / ((1 + MAL / KMez_MAL)^nMez + LMez * (1 + AcCoA / KMez_AcCoA + cAMP / KMez_cAMP)^nMez) / default
- Function_for_vE_PDH(AcCoA, CoA, KPDH_AcCoA_m, KPDH_CoA_m, KPDH_NADH_m, KPDH_NAD_m, KPDH_PYR_m, KPDH_i, NAD, NADH, PDH, PYR, default, kPDH_cat) = PDH * kPDH_cat * 1 / (1 + KPDH_i * NADH / NAD) * PYR / KPDH_PYR_m * NAD / KPDH_NAD_m * CoA / KPDH_CoA_m / ((1 + PYR / KPDH_PYR_m) * (1 + NAD / KPDH_NAD_m + NADH / KPDH_NADH_m) * (1 + CoA / KPDH_CoA_m + AcCoA / KPDH_AcCoA_m)) / default
- Function_for_vD_OAA(OAA, default, mu) = mu * OAA / default
- Function_for_vD_PDH(PDH, default, kdegr, mu) = (mu + kdegr) * PDH / default
- Function_for_vD_PEP(PEP, default, mu) = mu * PEP / default
- Function_for_vD_PYR(PYR, default, mu) = mu * PYR / default
- Function_for_vD_Pck(Pck, default, kdegr, mu) = (mu + kdegr) * Pck / default
- Function_for_vD_Pfk(Pfk, default, kdegr, mu) = (mu + kdegr) * Pfk / default
- Function_for_vD_Ppc(Ppc, default, kdegr, mu) = (mu + kdegr) * Ppc / default
- Function_for_vD_Pps(Pps, default, kdegr, mu) = (mu + kdegr) * Pps / default
- Function_for_vD_Pyk(Pyk, default, kdegr, mu) = (mu + kdegr) * Pyk / default
- Function_for_vD_R5P(R5P, default, mu) = mu * R5P / default
- Function_for_vD_RU5P(RU5P, default, mu) = mu * RU5P / default
- Function_for_vD_S7P(S7P, default, mu) = mu * S7P / default
- Function_for_vD_SDH(SDH, default, kdegr, mu) = (mu + kdegr) * SDH / default
- Function_for_vD_SUC(SUC, default, mu) = mu * SUC / default
- Function_for_vD_X(D, X, default) = D * X / default
- Function_for_vD_X5P(X5P, default, mu) = mu * X5P / default
- Function_for_vD_aKG(aKG, default, mu) = mu * aKG / default
- Function_for_vD_aKGDH(aKGDH, default, kdegr, mu) = (mu + kdegr) * aKGDH / default
- Function_for_vD_cAMP(cAMP, default, mu) = mu * cAMP / default
- Function_for_vE_6PGDH(ATP, K6PGDH_6PG, K6PGDH_ATP_inh, K6PGDH_NADP, K6PGDH_NADPH_inh, NADP, NADPH, default, sixPG, v6PGDH_max) = v6PGDH_max * sixPG * NADP / ((sixPG + K6PGDH_6PG) * (NADP + K6PGDH_NADP * (1 + NADPH / K6PGDH_NADPH_inh) * (1 + ATP / K6PGDH_ATP_inh))) / default
- Function_for_vE_AceKki(AceK, GAP, GOX, ICDH, ICIT, KAceK_3PG, KAceK_GOX, KAceK_ICDH, KAceK_ICIT, KAceK_OAA, KAceK_PEP, KAceK_PYR, KAceK_aKG, LAceK, OAA, PEP, PYR, aKG, default, kAceKki_cat, nAceK) = AceK * kAceKki_cat * ICDH / KAceK_ICDH * (1 + ICDH / KAceK_ICDH)^(nAceK - 1) / ((1 + ICDH / KAceK_ICDH)^nAceK + LAceK * (1 + ICIT / KAceK_ICIT + GOX / KAceK_GOX + OAA / KAceK_OAA + aKG / KAceK_aKG + PEP / KAceK_PEP + GAP / KAceK_3PG + PYR / KAceK_PYR)^nAceK) / default
- Function_for_vE_AceKph(AceK, GAP, ICDHP, KAceK_3PG, KAceK_ICDHP, KAceK_OAA, KAceK_PEP, KAceK_PYR, KAceK_aKG, LAceK, OAA, PEP, PYR, aKG, default, kAceKph_cat, nAceK) = AceK * kAceKph_cat * ICDHP / KAceK_ICDHP * (1 + ICDHP / KAceK_ICDHP)^(nAceK - 1) / ((1 + ICDHP / KAceK_ICDHP)^nAceK + LAceK / (1 + OAA / KAceK_OAA + aKG / KAceK_aKG + PEP / KAceK_PEP + GAP / KAceK_3PG + PYR / KAceK_PYR)^nAceK) / default
- Function_for_vE_Ack(ACEex, ADP, ATP, AcP, KAck_ACE_m, KAck_ADP_m, KAck_ATP_m, KAck_AcP_m, KAck_eq, default, vAck_max) = vAck_max * 1 / (KAck_ADP_m * KAck_AcP_m) * (AcP * ADP - ACEex * ATP / KAck_eq) / ((1 + AcP / KAck_AcP_m + ACEex / KAck_ACE_m) * (1 + ADP / KAck_ADP_m + ATP / KAck_ATP_m)) / default
- Function_for_vE_Ack_medium(ACEex, ADP, ATP, AcP, KAck_ACE_m, KAck_ADP_m, KAck_ATP_m, KAck_AcP_m, KAck_eq, X, default, rho, vAck_max) = vAck_max * 1 / (KAck_ADP_m * KAck_AcP_m) * (AcP * ADP - ACEex * ATP / KAck_eq) / ((1 + AcP / KAck_AcP_m + ACEex / KAck_ACE_m) * (1 + ADP / KAck_ADP_m + ATP / KAck_ATP_m)) * X / rho / default
- Function_for_vE_Ppc(FBP, KPpc_FBP, KPpc_PEP, LPpc, PEP, Ppc, default, kPpc_cat, nPpc) = Ppc * kPpc_cat * PEP / KPpc_PEP * (1 + PEP / KPpc_PEP)^(nPpc - 1) / ((1 + PEP / KPpc_PEP)^nPpc + LPpc / (1 + FBP / KPpc_FBP)^nPpc) / default
- Function_for_vE_Acs(ACEex, Acs, KAcs_ACE, default, kAcs_cat) = Acs * kAcs_cat * ACEex / (ACEex + KAcs_ACE) / default
- Function_for_vE_Acs_medium(ACEex, Acs, KAcs_ACE, X, default, kAcs_cat, rho) = Acs * kAcs_cat * ACEex / (ACEex + KAcs_ACE) * X / rho / default
- Function_for_vE_CS(AcCoA, CS, KCS_AcCoA, KCS_OAA, KCS_OAA_AcCoA, KCS_aKG, OAA, aKG, default, kCS_cat) = CS * kCS_cat * OAA * AcCoA / ((1 + aKG / KCS_aKG) * KCS_OAA_AcCoA * KCS_AcCoA + KCS_AcCoA * OAA + (1 + aKG / KCS_aKG) * KCS_OAA * AcCoA + OAA * AcCoA) / default
- Function_for_vE_Cya(EIIAP, KCya_EIIAP, default, vCya_max) = vCya_max * EIIAP / (EIIAP + KCya_EIIAP) / default
- Function_for_vE_Eda(GAP, KDPG, KEda_GAP_m, KEda_KDPG_m, KEda_PYR_m, KEda_eq, PYR, QEda_pH, default, vEda_max) = vEda_max * QEda_pH * (KDPG - GAP * PYR / KEda_eq) / (KEda_KDPG_m + KDPG + KEda_KDPG_m * (PYR / KEda_PYR_m + GAP / KEda_GAP_m + PYR * GAP / (KEda_PYR_m * KEda_GAP_m))) / default
- Function_for_vE_Edd(KDPG, KEdd_6PG_m, KEdd_KDPG_m, KEdd_eq, QEdd_pH, default, sixPG, vEdd_max) = vEdd_max * QEdd_pH * (sixPG - KDPG / KEdd_eq) / (KEdd_6PG_m + sixPG + KEdd_6PG_m * KDPG / KEdd_KDPG_m) / default
- Function_for_vD_GLCfeed(D, GLCfeed, default) = D * GLCfeed / default
- Function_for_vG_aceA(Cra, CrpcAMP, GOX, IclRtotal, KaceBAK_Cra, KaceBAK_Crp, KaceBAK_DNA, KaceBAK_GOX, KaceBAK_PYR, KaceBAK_PYRprime, LaceBAK, PYR, aceBAK_DNA, default, kaceBAK_cat_IclR, kexpr, mu, vaceBAK_Cra_bound, vaceBAK_Cra_unbound, vaceBAK_Crp_bound, vaceBAK_Crp_unbound) = mu * kexpr * ((1 - Cra / (Cra + KaceBAK_Cra)) * vaceBAK_Cra_unbound + Cra / (Cra + KaceBAK_Cra) * vaceBAK_Cra_bound + (1 - CrpcAMP / (CrpcAMP + KaceBAK_Crp)) * vaceBAK_Crp_unbound + CrpcAMP / (CrpcAMP + KaceBAK_Crp) * vaceBAK_Crp_bound + (1 - aceBAK_DNA / KaceBAK_DNA * (1 + PYR / KaceBAK_PYRprime) / (1 + 1 / LaceBAK * GOX / KaceBAK_GOX * (1 + GOX / KaceBAK_GOX) + aceBAK_DNA / KaceBAK_DNA + PYR / KaceBAK_PYR + aceBAK_DNA / KaceBAK_DNA * PYR / KaceBAK_PYRprime)) * kaceBAK_cat_IclR * IclRtotal) / default
- Function_for_vG_aceB(Cra, CrpcAMP, Factor_aceB, GOX, IclRtotal, KaceBAK_Cra, KaceBAK_Crp, KaceBAK_DNA, KaceBAK_GOX, KaceBAK_PYR, KaceBAK_PYRprime, LaceBAK, PYR, aceBAK_DNA, default, kaceBAK_cat_IclR, kexpr, mu, vaceBAK_Cra_bound, vaceBAK_Cra_unbound, vaceBAK_Crp_bound, vaceBAK_Crp_unbound) = Factor_aceB * mu * kexpr * ((1 - Cra / (Cra + KaceBAK_Cra)) * vaceBAK_Cra_unbound + Cra / (Cra + KaceBAK_Cra) * vaceBAK_Cra_bound + (1 - CrpcAMP / (CrpcAMP + KaceBAK_Crp)) * vaceBAK_Crp_unbound + CrpcAMP / (CrpcAMP + KaceBAK_Crp) * vaceBAK_Crp_bound + (1 - aceBAK_DNA / KaceBAK_DNA * (1 + PYR / KaceBAK_PYRprime) / (1 + 1 / LaceBAK * GOX / KaceBAK_GOX * (1 + GOX / KaceBAK_GOX) + aceBAK_DNA / KaceBAK_DNA + PYR / KaceBAK_PYR + aceBAK_DNA / KaceBAK_DNA * PYR / KaceBAK_PYRprime)) * kaceBAK_cat_IclR * IclRtotal) / default
- Function_for_vG_aceK(Cra, CrpcAMP, Factor_aceK, GOX, IclRtotal, KaceBAK_Cra, KaceBAK_Crp, KaceBAK_DNA, KaceBAK_GOX, KaceBAK_PYR, KaceBAK_PYRprime, LaceBAK, PYR, aceBAK_DNA, default, kaceBAK_cat_IclR, kexpr, mu, vaceBAK_Cra_bound, vaceBAK_Cra_unbound, vaceBAK_Crp_bound, vaceBAK_Crp_unbound) = Factor_aceK * mu * kexpr * ((1 - Cra / (Cra + KaceBAK_Cra)) * vaceBAK_Cra_unbound + Cra / (Cra + KaceBAK_Cra) * vaceBAK_Cra_bound + (1 - CrpcAMP / (CrpcAMP + KaceBAK_Crp)) * vaceBAK_Crp_unbound + CrpcAMP / (CrpcAMP + KaceBAK_Crp) * vaceBAK_Crp_bound + (1 - aceBAK_DNA / KaceBAK_DNA * (1 + PYR / KaceBAK_PYRprime) / (1 + 1 / LaceBAK * GOX / KaceBAK_GOX * (1 + GOX / KaceBAK_GOX) + aceBAK_DNA / KaceBAK_DNA + PYR / KaceBAK_PYR + aceBAK_DNA / KaceBAK_DNA * PYR / KaceBAK_PYRprime)) * kaceBAK_cat_IclR * IclRtotal) / default
- Function_for_vG_acs(CrpcAMP, Kacs_Crp, default, kexpr, mu, nacs, vacs_Crp_bound, vacs_Crp_unbound) = mu * kexpr * ((1 - CrpcAMP^nacs / (CrpcAMP^nacs + Kacs_Crp^nacs)) * vacs_Crp_unbound + CrpcAMP^nacs / (CrpcAMP^nacs + Kacs_Crp^nacs) * vacs_Crp_bound) / default
- Function_for_vG_fbaA(Cra, CrpcAMP, KfbaA_Cra, KfbaA_Crp, default, kexpr, mu, vfbaA_Cra_bound, vfbaA_Cra_unbound, vfbaA_Crp_bound, vfbaA_Crp_unbound) = mu * kexpr * ((1 - Cra / (Cra + KfbaA_Cra)) * vfbaA_Cra_unbound + Cra / (Cra + KfbaA_Cra) * vfbaA_Cra_bound + (1 - CrpcAMP / (CrpcAMP + KfbaA_Crp)) * vfbaA_Crp_unbound + CrpcAMP / (CrpcAMP + KfbaA_Crp) * vfbaA_Crp_bound) / default
- Function_for_vG_fbp(Cra, Kfbp_Cra, default, kexpr, mu, vfbp_Cra_bound, vfbp_Cra_unbound) = mu * kexpr * ((1 - Cra / (Cra + Kfbp_Cra)) * vfbp_Cra_unbound + Cra / (Cra + Kfbp_Cra) * vfbp_Cra_bound) / default
- Function_for_vG_fumABC(CrpcAMP, KfumABC_Crp, default, kexpr, mu, nfumABC, vfumABC_Crp_bound, vfumABC_Crp_unbound) = mu * kexpr * ((1 - CrpcAMP^nfumABC / (CrpcAMP^nfumABC + KfumABC_Crp^nfumABC)) * vfumABC_Crp_unbound + CrpcAMP^nfumABC / (CrpcAMP^nfumABC + KfumABC_Crp^nfumABC) * vfumABC_Crp_bound) / default
- Function_for_vG_gapA(Cra, CrpcAMP, KgapA_Cra, KgapA_Crp, default, kexpr, mu, vgapA_Cra_bound, vgapA_Cra_unbound, vgapA_Crp_bound, vgapA_Crp_unbound) = mu * kexpr * ((1 - Cra / (Cra + KgapA_Cra)) * vgapA_Cra_unbound + Cra / (Cra + KgapA_Cra) * vgapA_Cra_bound + (1 - CrpcAMP / (CrpcAMP + KgapA_Crp)) * vgapA_Crp_unbound + CrpcAMP / (CrpcAMP + KgapA_Crp) * vgapA_Crp_bound) / default
- Function_for_vG_glk(Cra, Kglk_Cra, default, kexpr, mu, vglk_Cra_bound, vglk_Cra_unbound) = mu * kexpr * ((1 - Cra / (Cra + Kglk_Cra)) * vglk_Cra_unbound + Cra / (Cra + Kglk_Cra) * vglk_Cra_bound) / default
- Function_for_vG_gltA(CrpcAMP, KgltA_Crp, default, kexpr, mu, ngltA, vgltA_Crp_bound, vgltA_Crp_unbound) = mu * kexpr * ((1 - CrpcAMP^ngltA / (CrpcAMP^ngltA + KgltA_Crp^ngltA)) * vgltA_Crp_unbound + CrpcAMP^ngltA / (CrpcAMP^ngltA + KgltA_Crp^ngltA) * vgltA_Crp_bound) / default
- Function_for_vG_icdA(Cra, KicdA_Cra, default, kexpr, mu, vicdA_Cra_bound, vicdA_Cra_unbound) = mu * kexpr * ((1 - Cra / (Cra + KicdA_Cra)) * vicdA_Cra_unbound + Cra / (Cra + KicdA_Cra) * vicdA_Cra_bound) / default
- Function_for_vG_maeB(SS_Mez, default, kdegr, mu) = (mu + kdegr) * SS_Mez / default
- Function_for_vG_mdh(CrpcAMP, Kmdh_Crp, default, kexpr, mu, vmdh_Crp_bound, vmdh_Crp_unbound) = mu * kexpr * ((1 - CrpcAMP / (CrpcAMP + Kmdh_Crp)) * vmdh_Crp_unbound + CrpcAMP / (CrpcAMP + Kmdh_Crp) * vmdh_Crp_bound) / default
- Function_for_vE_R5PI(KR5PI_eq, R5P, RU5P, default, vR5PI_max) = vR5PI_max * (RU5P - R5P / KR5PI_eq) / default
- Function_for_vE_Pps(KPps_PEP, KPps_PYR, LPps, PEP, PYR, Pps, default, kPps_cat, nPps) = Pps * kPps_cat * PYR / KPps_PYR * (1 + PYR / KPps_PYR)^(nPps - 1) / ((1 + PYR / KPps_PYR)^nPps + LPps * (1 + PEP / KPps_PEP)^nPps) / default
- Function_for_vE_Pgi(F6P, G6P, KPgi_F6P, KPgi_F6P_6pginh, KPgi_G6P, KPgi_G6P_6pginh, KPgi_eq, default, sixPG, vPgi_max) = vPgi_max * (G6P - F6P / KPgi_eq) / (KPgi_G6P * (1 + F6P / (KPgi_F6P * (1 + sixPG / KPgi_F6P_6pginh)) + sixPG / KPgi_G6P_6pginh) + G6P) / default
- Function_for_vE_Pta(AcCoA, AcP, CoA, KPta_AcCoA_i, KPta_AcP_i, KPta_AcP_m, KPta_CoA_i, KPta_Pi_i, KPta_Pi_m, KPta_eq, Pi, default, vPta_max) = vPta_max * 1 / (KPta_AcCoA_i * KPta_Pi_m) * (AcCoA * Pi - AcP * CoA / KPta_eq) / (1 + AcCoA / KPta_AcCoA_i + Pi / KPta_Pi_i + AcP / KPta_AcP_i + CoA / KPta_CoA_i + AcCoA * Pi / (KPta_AcCoA_i * KPta_Pi_m) + AcP * CoA / (KPta_AcP_m * KPta_CoA_i)) / default
- Function_for_vE_SDH(FUM, KSDH_SUC_m, KSDH_eq, SUC, default, vSDH1_max, vSDH2_max) = vSDH1_max * vSDH2_max * (SUC - FUM / KSDH_eq) / (KSDH_SUC_m * vSDH2_max + vSDH2_max * SUC + vSDH1_max * FUM / KSDH_eq) / default
- Function_for_vE_Pgl(H, KPgl_6PGL_m, KPgl_6PG_m, KPgl_eq, KPgl_h1, KPgl_h2, default, sixPG, sixPGL, vPgl_max) = vPgl_max * (sixPGL - sixPG / KPgl_eq) / ((1 + H / KPgl_h1 + KPgl_h2 / H) * (KPgl_6PGL_m + sixPGL + KPgl_6PGL_m / KPgl_6PG_m * sixPG)) / default
- Function_for_vE_Tal(E4P, F6P, GAP, KTal_eq, S7P, default, vTal_max) = vTal_max * (GAP * S7P - E4P * F6P / KTal_eq) / default
- Function_for_vE_TktB(E4P, F6P, GAP, KTktB_eq, X5P, default, vTktB_max) = vTktB_max * (X5P * E4P - F6P * GAP / KTktB_eq) / default
- Function_for_vE_aKGDH(CoA, KaKGDH_CoA_m, KaKGDH_NADH_I, KaKGDH_NAD_m, KaKGDH_SUC_I, KaKGDH_Z, KaKGDH_aKG_I, KaKGDH_aKG_m, NAD, NADH, SUC, aKG, aKGDH, default, kaKGDH_cat) = aKGDH * kaKGDH_cat * aKG * CoA * NAD / (KaKGDH_NAD_m * aKG * CoA + KaKGDH_CoA_m * aKG * NAD + KaKGDH_aKG_m * CoA * NAD + aKG * CoA * NAD + KaKGDH_aKG_m * KaKGDH_Z * SUC * NADH / KaKGDH_SUC_I + KaKGDH_NAD_m * aKG * CoA * NADH / KaKGDH_NADH_I + KaKGDH_CoA_m * aKG * NAD * SUC / KaKGDH_SUC_I + KaKGDH_aKG_m * KaKGDH_Z * aKG * SUC * NADH / (KaKGDH_aKG_I * KaKGDH_SUC_I)) / default
- Function_for_vE_cAMPdegr(KcAMPdegr_cAMP, cAMP, default, vcAMPdegr_max) = vcAMPdegr_max * cAMP / (cAMP + KcAMPdegr_cAMP) / default
- Function_for_vBM_GAP(GAP, alphaACE, alphaGLC, default, kBM_ACE_GAP, kBM_GLC_GAP) = (alphaGLC * kBM_GLC_GAP + alphaACE * kBM_ACE_GAP) * GAP / default
- Function_for_vBM_AcCoA(AcCoA, alphaACE, alphaGLC, default, kBM_ACE_AcCoA, kBM_GLC_AcCoA) = (alphaGLC * kBM_GLC_AcCoA + alphaACE * kBM_ACE_AcCoA) * AcCoA / default
- Function_for_vBM_E4P(E4P, alphaACE, alphaGLC, default, kBM_ACE_E4P, kBM_GLC_E4P) = (alphaGLC * kBM_GLC_E4P + alphaACE * kBM_ACE_E4P) * E4P / default
- Function_for_vE_TktA(GAP, KTktA_eq, R5P, S7P, X5P, default, vTktA_max) = vTktA_max * (R5P * X5P - S7P * GAP / KTktA_eq) / default
- Function_for_vBM_G6P(G6P, alphaACE, alphaGLC, default, kBM_ACE_G6P, kBM_GLC_G6P) = (alphaGLC * kBM_GLC_G6P + alphaACE * kBM_ACE_G6P) * G6P / default
- Function_for_vE_Fba(FBP, Fba, GAP, KFba_DHAP, KFba_FBP, KFba_GAP, KFba_GAP_inh, KFba_eq, VFba_blf, default, kFba_cat) = Fba * kFba_cat * (FBP - GAP^2 / KFba_eq) / (KFba_FBP + FBP + KFba_GAP * GAP / (KFba_eq * VFba_blf) + KFba_DHAP * GAP / (KFba_eq * VFba_blf) + FBP * GAP / KFba_GAP_inh + GAP^2 / (KFba_eq * VFba_blf)) / default
- Function_for_vD_CS(CS, default, kdegr, mu) = (mu + kdegr) * CS / default
- Function_for_vD_E4P(E4P, default, mu) = mu * E4P / default
- Function_for_vD_F6P(F6P, default, mu) = mu * F6P / default
- Function_for_vD_FBP(FBP, default, mu) = mu * FBP / default
- Function_for_vD_FUM(FUM, default, mu) = mu * FUM / default
- Function_for_vD_Fba(Fba, default, kdegr, mu) = (mu + kdegr) * Fba / default
- Function_for_vD_Fbp(Fbp, default, kdegr, mu) = (mu + kdegr) * Fbp / default
- Function_for_vD_Fum(Fum, default, kdegr, mu) = (mu + kdegr) * Fum / default
- Function_for_vD_G6P(G6P, default, mu) = mu * G6P / default
- Function_for_vD_GAP(GAP, default, mu) = mu * GAP / default
- Function_for_vD_GAPDH(GAPDH, default, kdegr, mu) = (mu + kdegr) * GAPDH / default
- Function_for_vD_GLC(GLC, default, mu) = mu * GLC / default
- Function_for_vD_GLCex(D, GLCex, default) = D * GLCex / default

Parameters
ADP = 0.56; AMP = 0.28; ATP = 9.6; CoA = 1.4; Cratotal = 0.0003; Crptotal = 0.0115; D = 0; EIIAtotal = 0.0769; EXTERNAL = 0; Factor_aceB = 0.309059; Factor_aceK = 0.0171965; IclRtotal = 8.3e-05
K6PGDH_6PG = 0.10087; K6PGDH_ATP_inh = 3.00527; K6PGDH_NADP = 0.0207752; K6PGDH_NADPH_inh = 0.0421051; KAceK_3PG = 0.423056; KAceK_GOX = 0.502583; KAceK_ICDH = 0.196847; KAceK_ICDHP = 7.25998; KAceK_ICIT = 0.0869607; KAceK_OAA = 0.0722684; KAceK_PEP = 0.361379; KAceK_PYR = 0.0344793
KAceK_aKG = 0.424523; KAck_ACE_m = 6.09844; KAck_ADP_m = 0.176519; KAck_ATP_m = 0.0885669; KAck_AcP_m = 0.0463399; KAck_eq = 233.912; KAcs_ACE = 0.0239657; KCS_AcCoA = 0.0298384; KCS_OAA = 0.0175859; KCS_OAA_AcCoA = 0.0088558; KCS_aKG = 0.187036; KCraFBP = 0.0293641
KCrpcAMP = 0.42048; KCya_EIIAP = 0.00207679; KEda_GAP_m = 1.17751; KEda_KDPG_m = 0.149832; KEda_PYR_m = 7.69722; KEda_eq = 0.502401; KEdd_6PG_m = 0.117987; KEdd_KDPG_m = 2.01605; KEdd_eq = 1004.18; KFba_DHAP = 0.0880314; KFba_FBP = 0.0838979; KFba_GAP = 0.153521
KFba_GAP_inh = 0.599992; KFba_eq = 0.371575; KFbp_FBP = 0.00892157; KFbp_PEP = 0.487657; KFum_FUM_m = 0.0964965; KFum_eq = 12.8688; KG6PDH_G6P = 0.0711576; KG6PDH_NADP = 0.00382451; KG6PDH_NADPH_g6pinh = 0.193096; KG6PDH_NADPH_nadpinh = 0.0815345; KGAPDH_GAP = 0.151558; KGAPDH_NAD = 0.449686
KGAPDH_NADH = 0.0208341; KGAPDH_PGP = 0.134231; KGAPDH_eq = 0.300249; KGlk_ATP_m = 0.711562; KGlk_G6P_i = 14.9847; KGlk_GLC_m = 0.154354; KICDH_ICIT = 0.000200968; KICDH_PEP = 0.0548228; KIcl_3PG = 0.522193; KIcl_ICIT = 0.0150666; KIcl_PEP = 0.0162906; KIcl_aKG = 0.834327
KMDH_MAL_I = 3.46; KMDH_MAL_m = 1.77349; KMDH_NADH_I = 0.0248251; KMDH_NADH_m = 0.031341; KMDH_NAD_I = 0.114138; KMDH_NAD_II = 0.945371; KMDH_NAD_m = 0.0522041; KMDH_OAA_I = 0.344373; KMDH_OAA_II = 0.0732296; KMDH_OAA_m = 0.208337; KMDH_eq = 0.74965; KMS_AcCoA = 0.46223
KMS_GOX = 1.10619; KMS_GOX_AcCoA = 0.396389; KMez_AcCoA = 1.81606; KMez_MAL = 0.00146149; KMez_cAMP = 4.54892; KNonPTS_I = 0.0100348; KNonPTS_S = 1.55253; KPDH_AcCoA_m = 0.00800387; KPDH_CoA_m = 0.00482019; KPDH_NADH_m = 0.047137; KPDH_NAD_m = 0.400709; KPDH_PYR_m = 1.00428
KPDH_i = 68.341; KPTS_EIIA = 0.00210857; KPTS_GLC = 0.00489677; KPck_ADP_i = 0.0198152; KPck_ATP_I = 0.0398448; KPck_ATP_i = 0.0401462; KPck_OAA = 0.578443; KPck_OAA_I = 0.347235; KPck_PEP = 0.0701075; KPck_PEP_i = 0.0600123; KPdhRPYR = 0.0433709; KPfk_ADP_a = 276.952
KPfk_ADP_b = 0.255948; KPfk_ADP_c = 0.447912; KPfk_AMP_a = 10.0513; KPfk_AMP_b = 0.0254627; KPfk_ATP_s = 0.160512; KPfk_F6P_s = 0.0210982; KPfk_PEP = 1.73587; KPgi_F6P = 0.341521; KPgi_F6P_6pginh = 0.198774; KPgi_G6P = 2.46224; KPgi_G6P_6pginh = 0.180746; KPgi_eq = 1.43845
KPgl_6PGL_m = 0.0230483; KPgl_6PG_m = 10.0089; KPgl_eq = 42.6949; KPgl_h1 = 0.00437473; KPgl_h2 = 9.70477e-06; KPpc_FBP = 0.18901; KPpc_PEP = 0.0272325; KPps_PEP = 0.000216272; KPps_PYR = 0.000712644; KPta_AcCoA_i = 0.201425; KPta_AcP_i = 0.320113; KPta_AcP_m = 0.228939
KPta_CoA_i = 0.0809635; KPta_Pi_i = 2.10601; KPta_Pi_m = 0.686659; KPta_eq = 0.0283971; KPyk_ADP = 0.210031; KPyk_AMP = 0.255348; KPyk_ATP = 20.1726; KPyk_FBP = 0.253426; KPyk_PEP = 0.31002; KR5PI_eq = 0.477318; KRu5P_eq = 1.40683; KSDH_SUC_m = 0.169228
KSDH_eq = 29.6641; KTal_eq = 1.0523; KTktA_eq = 1.20417; KTktB_eq = 9.97269; KaKGDH_CoA_m = 0.00309603; KaKGDH_NADH_I = 0.0179308; KaKGDH_NAD_m = 0.0551856; KaKGDH_SUC_I = 2.07097; KaKGDH_Z = 4.16727; KaKGDH_aKG_I = 1.00052; KaKGDH_aKG_m = 0.236774; KaceBAK_Cra = 0.000539966
KaceBAK_Crp = 0.526084; KaceBAK_DNA = 9.50518e-07; KaceBAK_GOX = 0.00224552; KaceBAK_PYR = 2.0051; KaceBAK_PYRprime = 0.00272252; Kacs_Crp = 0.00135532; KcAMPdegr_cAMP = 0.0483162; KfbaA_Cra = 0.003262; KfbaA_Crp = 0.00948096; Kfbp_Cra = 3.74539e-05; KfumABC_Crp = 0.148587; KgapA_Cra = 0.0160599
KgapA_Crp = 0.0474899; Kglk_Cra = 1.21616e-08; KgltA_Crp = 0.0564796; KicdA_Cra = 2.92006e-05; Kmdh_Crp = 0.213536; KpckA_Cra = 0.000152126; Kpdh_PdhR = 2.45616e-05; KpfkA_Cra = 9.87031e-09; KppsA_Cra = 0.000487514; KpykF_Cra = 7.25836e-05; KsdhCDAB_Crp = 0.0855534; KsucAB_Crp = 0.309434
LAceK = 2.82577e+08; LFbp = 4.41263e+06; LICDH = 92.5804; LIcl = 190810; LMez = 238985; LPfk = 1.7699e+06; LPpc = 5.64787e+06; LPps = 1.036e-79; LPyk = 997.101; LaceBAK = 412.065; NAD = 2.6; NADH = 0.083
NADP = 0.0021; NADPH = 0.12; POratio = 3.48087; POratio_prime = 1.49198; PdhRtotal = 6.66e-05; Pi = 10; SS_Mez_ACE = 0.0147082; SS_Mez_GLC = 0.00500424; SS_Ppc_ACE = 0.00147031; SS_Ppc_GLC = 0.0049315; VFba_blf = 1.53741; aceBAK_DNA = 5.15e-07
kATP = 1.31732e-05; kAceKki_cat = 5.2727e+15; kAceKph_cat = 1.81577e+12; kAcs_cat = 129215; kBM_ACE_AcCoA = 763.075; kBM_ACE_E4P = 289.659; kBM_ACE_F6P = 368.621; kBM_ACE_FUM = 288.72; kBM_ACE_G6P = 456.459; kBM_ACE_GAP = 420.738; kBM_ACE_OAA = 13117.4; kBM_ACE_PEP = 253.046
kBM_ACE_PYR = 12418.1; kBM_ACE_R5P = 499.544; kBM_ACE_SUC = 227.028; kBM_ACE_aKG = 323.912; kBM_GLC_AcCoA = 2372.52; kBM_GLC_E4P = 1513.6; kBM_GLC_F6P = 1271.8; kBM_GLC_FUM = 3466.98; kBM_GLC_G6P = 48.9161; kBM_GLC_GAP = 101.659; kBM_GLC_OAA = 23136.8; kBM_GLC_PEP = 957.038
kBM_GLC_PYR = 850.962; kBM_GLC_R5P = 307.97; kBM_GLC_SUC = 1897.22; kBM_GLC_aKG = 3003.91; kCS_cat = 542514; kFba_cat = 6.9514e+06; kFbp_cat = 7.85592e+06; kFum1_cat = 381784; kFum2_cat = 381784; kGAPDH_cat = 5.04514e+07; kGlk_cat = 2.0149e+06; kICDH_cat = 85761.2
kIcl_cat = 942233; kMDH1_cat = 460152; kMDH2_cat = 460152; kMS_cat = 17033.8; kMez_cat = 368093; kPDH_cat = 4.82734e+07; kPTS1 = 55978; kPck_cat = 3.44506e+06; kPfk_cat = 2.4886e+10; kPpc_cat = 5.39464e+06; kPps_cat = 2485.55; kPyk_cat = 81647.6
kSDH1_cat = 19612.5; kSDH2_cat = 19612.5; kaKGDH_cat = 7.01878e+08; kaceBAK_cat_IclR = 4.40608; kdegr = 0.329904; kexpr = 7.25542; kmPTS1 = 27729.1; nAceK = 2; nCraFBP = 2; nCrpcAMP = 1; nFbp = 4; nICDH = 2
nIcl = 4; nMez = 1.9928; nPdhRPYR = 1; nPfk = 4; nPpc = 3; nPps = 2; nPyk = 4; nacs = 2.31; nfumABC = 0.74; ngltA = 1.07; nsdhCDAB = 0.74; nsucAB = 0.74
pH = 7.5; pH_Eda_m = 10.3813; pH_Edd_m = 7.53143; pK_Eda = 36.9653; pK_Edd = 8.7438; rho = 564; v6PGDH_max = 248056; vAck_max = 194925; vCya_max = 9.45411; vEda_max = 667.332; vEdd_max = 515.41; vG6PDH_max = 16550.8
vNonPTS_max = 3998.13; vPTS4_max = 3936.3; vPgi_max = 3.56406e+06; vPgl_max = 22788.8; vPta_max = 5356.96; vR5PI_max = 32061.3; vRu5P_max = 12712.8; vTal_max = 71740.7; vTktA_max = 8866.26; vTktB_max = 379796; vaceBAK_Cra_bound = 0.0509771; vaceBAK_Cra_unbound = 0.000175624
vaceBAK_Crp_bound = 2.18362e-05; vaceBAK_Crp_unbound = 0.00346491; vacs_Crp_bound = 0.000361667; vacs_Crp_unbound = 0; vcAMPdegr_max = 9.20878; vfbaA_Cra_bound = 0; vfbaA_Cra_unbound = 0.0251624; vfbaA_Crp_bound = 0.0156453; vfbaA_Crp_unbound = 0; vfbp_Cra_bound = 0.00141901; vfbp_Cra_unbound = 0; vfumABC_Crp_bound = 0.0518303
vfumABC_Crp_unbound = 0; vgapA_Cra_bound = 0; vgapA_Cra_unbound = 0.0220404; vgapA_Crp_bound = 0.0299985; vgapA_Crp_unbound = 0; vglk_Cra_bound = 0.00155857; vglk_Cra_unbound = 0.206303; vgltA_Crp_bound = 0.0283349; vgltA_Crp_unbound = 0; vicdA_Cra_bound = 0.019593; vicdA_Cra_unbound = 0.0070697; vmdh_Crp_bound = 0.101195
vmdh_Crp_unbound = 0; vpckA_Cra_bound = 0.013749; vpckA_Cra_unbound = 0; vpdh_PdhR_bound = 7.49514e-06; vpdh_PdhR_unbound = 0.00128144; vpfkA_Cra_bound = 0.0014314; vpfkA_Cra_unbound = 0.051395; vppsA_Cra_bound = 0.0532014; vppsA_Cra_unbound = 0; vpykF_Cra_bound = 4.30359e-05; vpykF_Cra_unbound = 0.0112794; vsdhCDAB_Crp_bound = 0.244185
vsdhCDAB_Crp_unbound = 0; vsucAB_Crp_bound = 0.0238859; vsucAB_Crp_unbound = 0